Pathway figure: Identification and Functional Characterization of Tyrosine Decarboxylase from Rehmannia glutinosa
Paper: Identification and Functional Characterization of Tyrosine Decarboxylase from Rehmannia glutinosa. Yuanjun Li, et al. Molecules. 2022 Mar;27(5):1634. PMC8912026, F1

Caption: Proposed biosynthetic pathway of acteoside in R. glutinosa [,,,,]. The enzyme identified in this study was highlighted in red. ADH, alcohol dehydrogenase; 4HPAAS, 4-hydroxyphenylacetaldehyde synthase; 4HPAR, 4-hydroxyphenylacetaldehyde reductase; MAO, monoamine oxidase; PPO, polyphenol oxidase; TRY, tyrosinase; TyDC, tyrosine decarboxylase.
